Functional Interaction between Acyl-CoA Synthetase 4, Lipooxygenases and Cyclooxygenase-2 in the Aggressive Phenotype of Breast Cancer Cells
Functional Interaction between Acyl-CoA Synthetase 4, Lipooxygenases and Cyclooxygenase-2 in the Aggressive Phenotype of Breast Cancer Cells. Paula M. Maloberti, et al. PLoS One. 2010;5(11):e15540. PMC2978721, F8

Numbers (1-8) represent the schematic sequence of events that regulate cell proliferation, migration and invasion. 1, ACSL4 induction and action; 2, Acot2 induction and action; 3, 5-LOX action; 4, AA metabolism and function; 5, COX-2 induction and action; 6, PGE2synthesis; 7, PGE2 action; 8, LOX metabolites action.

Automatic matches of the figure's words to Homo sapiens gene names (unchecked): ACY1, ACSL4, TSPO, DBI, ACOT2
